Candidate Homo sapiens genes, from OCR of the figure and alias matching: USP21, USP19, TAB2, TRAF6, CYLD, SHARPIN, TRAF7, PDLIM2, ING4, USP7, TRADD, FADD, TRAF2, TRAF5, OTULIN, TRIM27

Caption: Illustration of E3 ligases and DUBs that regulate TNF induced NF-κB pathway. TNFR signaling also results in the activation of cell survival via activation of NF-kB pathway by recruiting TRADD, TRAF1, and TRAF2, which further enroll RIP1 and c-IAP1/2. TRAF2 is very pivotal in activating the IKK complex (IKKα and IKKβ) and recruits it to the TNF-R1 complex upon phosphorylation of these proteins by TAK2/3 proteins of TAK1 kinase complex. IKKα and IKKβ kinases, phosphorylate Ser32 and Ser36 in IκB isoforms (IκBα, IκBβ) that leads to their ubiquitin-dependent degradation and entry of NF-κB transcription factors p50, p65 (RelA) heterodimer into the nucleus upon activation leading to transcription of genes such as c-FLIP, c-IAP, Bcl-xL, Bcl-2 etc. Red oval indicates the E3 ligases and DUBs involved at various stages.
Paper: Delineating Crosstalk Mechanisms of the Ubiquitin Proteasome System That Regulate Apoptosis. Ishita Gupta, et al. Front Cell Dev Biol. 2018;6:11. PMC5811474, F5
Pathway figure: Illustration of E3 ligases and DUBs that regulate TNF induced NFKB pathway
